Pathway figure: TAK1 is a central mediator of NOD2 signaling in epidermal cells
Paper: TAK1 is a central mediator of NOD2 signaling in epidermal cells. Jae Young Kim, et al. J Biol Chem. ;283(1):137-144. PMC2288618, Fig. 7
Automatic matches of the figure's words to Homo sapiens gene names (unchecked): MAPK14, CXCL1, CXCL11, CXCL8, CXCL3, CXCL12, NFKB1, CXCL13, CXCL2, MAPK12, CXCL6, CXCL14, PPBP, CXCL9, MAPK8, MAPK9, CXCL5, MAPK10, NR2C2, PF4, CXCL10, MAPK13, NOD2, RIPK2, MAPK11

Caption: . Model of NOD2 signaling pathway.
